FADD: pathway-derived functional interactions
Reactome functional interaction network. Organism: Homo sapiens.

- FADD acts on [activation, catalysis, inhibition, same complex, same reaction, shared input] CASP8.
- FADD acts on [activation, catalysis, same complex, shared input] CASP10.
- FADD acts on [activation, inhibition, same complex, same reaction, shared input] BIRC3, RIPK1.
- FADD acts on [activation, same complex, shared input] CHUK, IKBKB, IKBKG.
- FADD acts on [activation] BID, CASP3, CASP7, MAP2K4, MAP2K7, MAP3K1, MAP3K14, MAP4K4, OGT, RIPK3, SMPD1, STUB1.
- FADD acts on and is inhibited (-) by [activation, inhibition, same complex, same reaction, shared input] CFLAR.
- FADD acts on and is inhibited (-) by [activation, inhibition] BIRC2, MAPK1, MAPK3, TNFRSF10D.
- FADD is acted on by [activation, same complex, same reaction, shared input] CDK4, CRADD.
- FADD is acted on by [activation] CLTC, CYLD, EZR, MADD, STAT1, TNFAIP3.
- FADD is acted on by [catalysis] LTB.
- FADD is acted on by [expression control] ELF1, NRF1, TCF12.
- FADD is functionally linked, without direction, to [activation, catalysis, inhibition, same complex, same reaction, shared input] TNFRSF1A.
- FADD is functionally linked, without direction, to [activation, inhibition, same complex, same reaction, shared input] TNF, TRADD, TRAF2.
- FADD is functionally linked, without direction, to [same complex, same reaction, shared input] CASP2, DAXX, FAS, FASLG, MAP3K5, TNFRSF10A, TNFRSF10B, TNFSF10, TRAF1.
- FADD is functionally linked, without direction, to [same complex, shared input] DAP3, FAF1, IFIH1, MAVS, RIGI, RNF135, TLR3, TNFSF12, TRIM25, TRIM4.
- FADD is functionally linked, without direction, to [same complex] CD95, PLEKHG5, TRAF6.
- FADD is functionally linked, without direction, to [shared input] BTK.
- FADD is inhibited by (-) [inhibition, same complex, shared input] CD14, LY96, TICAM1, TICAM2, TLR4.
- FADD is inhibited by (-) [inhibition, shared input] BAG4.
- FADD is inhibited by (-) [inhibition] OPTN, PTPN11.